Pathway figure: Interaction between a tumour cell and a T cell
Paper: Association between single-nucleotide polymorphisms and adverse events in nivolumab-treated non-small cell lung cancer patients. Sander Bins, et al. Br J Cancer. 2018 May 15;118(10):1296-1301. PMC5959881, F1
Automatic matches of the figure's words to Homo sapiens gene names (unchecked): CD274, PIK3R6, PIK3CA, TRD, PIK3R5, PIK3R4, PLCG1, PLCG2, PTPN11, PDCD1, TRA, TRB, PIK3CB, TRG, PIK3CG, PIK3R3, PIK3CD

Caption: a Interaction between a tumour cell and a T cell. Tumour cells can activate T cells by presenting an antigen through major histocompatibility complex (MHC) to the T cell receptor (TCR). Under influence of interferon-gamma (IFNγ) tumours can express Programmed-Death ligand-1 (PD-L1), which inhibits TCR signalling by binding and activating Programmed-Death-1 (PD-1) expressed by T cells. b Proximal PD-1 pathway signalling. Activated PD-1 recruits SHP2, which inhibits ZAP70 function. ZAP70 is an important protein in the signalling pathway of the TCR. Complementary to its effect on ZAP70, SHP2 may also inhibit PI3K upon PD-1 activation. Both effects lead to inhibition of T cell activation. Note: the PD-1 pathway comprises many more proteins and signal transduction pathways, but these are omitted from this figure since they are not included in our analysis
